Type: protein family
Organism: Homo sapiens

Curated causal relations that act on it:
DBP (D site-binding protein) increases the expression of [this protein family] by transcriptional regulation (indirect).
  Evidence (PMID 8383844; Homo sapiens, Hep-G2 cell; inferred from family member): Contransfection experiments of [this protein family] B/CAT constructs and of expression vectors for different transcription factors were carried out in human hepatoma Hep G2 cells. We found that DBP and HNF-1 are strong transactivators of the [this protein family] B promoter while C/EBP and vHNF-1 are only weak activators

HIF1A (Hypoxia-inducible factor 1-alpha) increases the expression of [this protein family] by transcriptional regulation (indirect).
  Evidence (PMID 8955077; Homo sapiens; inferred from family member): we characterize hypoxia response elements in the promoters of the ALDA, ENO1, and Ldha genes. Our data establish that functional hypoxia-response elements consist of a pair of contiguous transcription factor binding sites at least one of which contains the core sequence 5'-RCGTG-3' and is recognized by HIF-1. These results provide further evidence that the coordinate transcriptional activation of genes encoding glycolytic enzymes which occurs in hypoxic cells is mediated by HIF-1.

HNF1A (Hepatocyte nuclear factor 1-alpha) increases the expression of [this protein family] by transcriptional regulation (indirect).
  Evidence (PMID 8383844; Homo sapiens, Hep-G2 cell; inferred from family member): Contransfection experiments of [this protein family] B/CAT constructs and of expression vectors for different transcription factors were carried out in human hepatoma Hep G2 cells. We found that DBP and HNF-1 are strong transactivators of the [this protein family] B promoter while C/EBP and vHNF-1 are only weak activators

NCOA1 (Nuclear receptor coactivator 1) increases the expression of [this protein family] by transcriptional regulation (indirect).
  Evidence (PMID 16891307; Homo sapiens, Hep-G2 cell; inferred from family member): Overexpression of SRC1 and PGC1alpha by recombinant adenoviruses led to a significant up-regulation of well characterized HNF4alpha-dependent genes (ApoCIII, ApoAV, PEPCK, AldoB, OTC, and CYP7A1) and forced HepG2 cells toward a more differentiated phenotype as demonstrated by increased ureogenic rate.

PPARGC1A (Peroxisome proliferator-activated receptor gamma coactivator 1-alpha) increases the expression of [this protein family] by transcriptional regulation (indirect).
  Evidence (PMID 16891307; Homo sapiens, Hep-G2 cell; inferred from family member): Overexpression of SRC1 and PGC1alpha by recombinant adenoviruses led to a significant up-regulation of well characterized HNF4alpha-dependent genes (ApoCIII, ApoAV, PEPCK, AldoB, OTC, and CYP7A1) and forced HepG2 cells toward a more differentiated phenotype as demonstrated by increased ureogenic rate.

TRIM28 (Transcription intermediary factor 1-beta) represses the expression of [this protein family] by transcriptional regulation (indirect).
  Evidence (PMID 17900823; Homo sapiens; inferred from family member): We previously reported that ZNF224, a novel Krüppel-associated box-containing zinc-finger protein, represses [this protein family] A gene transcription by interacting with the KAP-1 co-repressor.

ZNF224 (Zinc finger protein 224) represses the expression of [this protein family] by transcriptional regulation (indirect).
  Evidence (PMID 17900823; Homo sapiens; inferred from family member): We previously reported that ZNF224, a novel Krüppel-associated box-containing zinc-finger protein, represses [this protein family] A gene transcription by interacting with the KAP-1 co-repressor.

Regulated entity: Aldolase
Identifier: SIGNOR-PF75
Members: ALDOA, ALDOB, ALDOC